PTSD as an Endothelial Disease: Insights From COVID-19
PTSD as an Endothelial Disease: Insights From COVID-19. Adonis Sfera, et al. Front Cell Neurosci. 2021;15:770387. PMC8586713, F1

Several SARS-CoV-2 antigens interact directly with host EC proteins, inducing cellular senescence and altering the BBB permeability. Viral hijacking of furin/plasmin by antigen S2 impairs BDNF maturation, increasing PTSD susceptibility. The S1/ACE-2 attachment upregulates ANG II, inducing mitochondrial damage and cellular senescence. Viral ORF9b disrupts mitochondria directly, altering antiviral defenses and cellular metabolism. The SARS-CoV-2 antigen E exploits host epigenetic readers BRD-2 and BRD-4, altering the expression of mitochondrial proteins encoded in the nuclear DNA. Viral antigen NSP6 interacts with Sigma-1 receptors, inducing cellular senescence by an alternative pathway.

Candidate Homo sapiens genes, from OCR of the figure and alias matching: FURIN, PLG, ACE2, BRD2, BRD4
Candidate Mus musculus genes, from OCR of the figure and alias matching: Furin, Plg, Ace2, Brd2, Brd4, rs
